Automatic matches of the figure's words to Homo sapiens gene names (unchecked): CHEK1, TOPBP1, RAD1, HUS1, RAD17, RAD9A

Caption: Activation of the ATR-Chk1 pathway by DNA damage and DNA replication stress. ssDNA, single-stranded DNA.
Paper: Molecular Pathways: Targeting ATR in Cancer Therapy. Larry M. Karnitz, et al. Clin Cancer Res. ;21(21):4780-4785. PMC4631635, F1
Pathway figure: Activation of the ATR-Chk1 pathway by DNA damage and DNA replication stress
